Automatic matches of the figure's words to Homo sapiens gene names (unchecked): FSTL1, SMAD3, SMAD2

Caption: FSTL1, expressed by skeletal muscle during training, can act in two-fold ways: it can protect cardiomyocytes during ischemia, but also can act as a profibrotic factor. Through Akt and AMPK signaling, it prevents muscle apoptosis through the AKT/eNOS/NO pathway, and through mTORC2 it promotes muscle proliferation. By acting through TGF-β1 (which also promotes FSTL1 expression) it activates fibroblasts and promotes their diversification, which leads to muscle fibrosis. It does this by activating the SMAD2/3 pathway, and MAPK, which promotes ERK, JNK, and p38 signaling. FSTL1 is an inhibitor of myostatin. Akt: kinase B protein; AMPK: AMP-activated kinase protein; eNOS: endothelial nitric oxide synthase; mTORC2: mTOR Complex 2; MAPK: mitogen-activated protein; ERK: extracellular signal-regulated kinase; JNK: c-Jun N-terminal kinase
Paper: The Role of Selected Myokines in the Development of Cardiovascular Diseases, and Their Involvement in Developing Heart Failure in Rheumatoid Arthritis Patients. Jakub Kuna, et al. Int J Mol Sci. 2025 Sep;26(17). PMC12428051, F6
Pathway figure: FSTL1, expressed by skeletal muscle during training, can act in two-fold ways: it can protect cardiomyocytes during ischemia, but also can act as a profibrotic factor
